TNFSF8

Organism: Homo sapiens
Source: NetPath / Institute of Bioinformatics

Steps (the source gives no order):

Reaction 1: Binding
Participants: NFKB2, BCL3
Takes place in: Nucleus
References, PMID: 16108830

Reaction 2: Binding
Participants: TNFRSF8, TRAF5
Takes place in: cytoplasm
References, PMID: 8999898, 9826579

Reaction 3: Transport
Reaction: RELA [cytoplasm] → RELA [Nucleus]
References, PMID: 7589085

Reaction 4: Binding
Participants: NFKB2, RELA
Takes place in: Nucleus
References, PMID: 16108830

Reaction 5: Binding
Participants: TNFRSF8, TNFSF8
Takes place in: cytoplasm
References, PMID: 12389614

Reaction 6: Transport
Reaction: NFKB1 [cytoplasm] → NFKB1 [Nucleus]
References, PMID: 7589085

Reaction 7: Binding
Participants: REL, NFKB2
Takes place in: Nucleus
References, PMID: 16108830

Reaction 8: Binding
Participants: TNFRSF8, TRAF1
Takes place in: cytoplasm
References, PMID: 9826579, 8662842

Reaction 9: Binding
Participants: NFKB2, RELB
Takes place in: Nucleus
References, PMID: 16108830

Reaction 10: Binding
Participants: NFKB1, BCL3
Takes place in: Nucleus
References, PMID: 16108830

Reaction 11: Binding
Participants: MAP3K14, TRAF5
Takes place in: cytoplasm
References, PMID: 12389614

Reaction 12: Binding
Participants: MAP3K14, TRAF2
Takes place in: cytoplasm
References, PMID: 12389614

Reaction 13: Binding
Participants: TNFRSF8, TRAF2
Takes place in: cytoplasm
References, PMID: 8999898, 9826579, 8662842

Reaction 14: Binding
Participants: TNFRSF8, TRAF3
Takes place in: cytoplasm
References, PMID: 9826579, 8662842

Reaction 15: Phosphorylation
Reaction: IKBKB → IKBKB {phosphorylated}
Takes place in: cytoplasm
Catalysed by: MAP3K14
References, PMID: 12389614

Reaction 16: Phosphorylation
Reaction: NFKBIA → NFKBIA {phosphorylated}
Takes place in: cytoplasm
Catalysed by: IKBKB
References, PMID: 12389614

Reaction 17: Phosphorylation
Reaction: AKT1 → AKT1 {O-phospho-serine at 473}
Takes place in: cytoplasm

Reaction 18: Phosphorylation
Reaction: NFKBIB → NFKBIB {phosphorylated}
Takes place in: cytoplasm
Catalysed by: CHUK
References, PMID: 12389614

Reaction 19: Phosphorylation
Reaction: BCL3 → BCL3 {phosphorylated}
Takes place in: Nucleus

Reaction 20: Phosphorylation
Reaction: NFKBIA → NFKBIA {phosphorylated}
Takes place in: cytoplasm
Catalysed by: CHUK
References, PMID: 12389614

Reaction 21: Phosphorylation
Reaction: MAPK1 → MAPK1 {phosphorylated}
Takes place in: cytoplasm

Reaction 22: Phosphorylation
Reaction: CHUK → CHUK {phosphorylated}
Takes place in: cytoplasm
Catalysed by: MAP3K14
References, PMID: 12389614

Reaction 23: Phosphorylation
Reaction: MAPK14 → MAPK14 {phosphorylated}
Takes place in: cytoplasm

Reaction 24: Phosphorylation
Reaction: NFKBIB → NFKBIB {phosphorylated}
Takes place in: cytoplasm
Catalysed by: IKBKB
References, PMID: 12389614

Participating genes (20): AKT1, BCL3, CHUK, IKBKB, MAP3K14, MAPK1, MAPK14, NFKB1, NFKB2, NFKBIA, NFKBIB, REL, RELA, RELB, TNFRSF8, TNFSF8, TRAF1, TRAF2, TRAF3, TRAF5